benzothiophene
Danio rerio, Comparative Toxicogenomics Database, MeSH C088015

Effects on cell and tissue processes:
- benzothiophene affects chemosensory behavior, in Embryo, Nonmammalian (PMID 29094189)
- [benzothiophene affects larval behavior] which affects chemosensory behavior (PMID 29094189)
- benzothiophene affects larval behavior (PMID 29094189)
- [benzothiophene affects larval behavior] which affects optomotor response (PMID 29094189)
- benzothiophene affects optomotor response, in Embryo, Nonmammalian (PMID 29094189)
